Meprin A

Organism: Homo sapiens

Subunits:
Meprin A subunit alpha (MEP1A, UniProt Q16819), EC 3.4.24.18
Meprin A subunit beta (MEP1B, UniProt Q16820), EC 3.4.24.63. Membrane metallopeptidase that sheds many membrane-bound proteins. Known substrates include: FGF19, VGFA, IL1B, IL18, procollagen I and III, E-cadherin, KLK7, gastrin, ADAM10, tenascin-C. The presence of several pro-inflammatory cytokine among substrates implicate MEP1B in inflammation. It is also involved in tissue remodeling due to its capability to degrade extracellular matrix components.